Kinetic measurements of one enzymatic reaction
Homo sapiens: peptide-transporting ATPase (EC 7.4.2.5).
  - forward direction; rate law Michaelis-Menten; recombinant; pH 7, 32 °C; concentration(RRYQNSTCL) 2e-05 M, concentration(Magnesium chloride) 0.005 M, Vmax 3.017e-09 ± 1.167e-10 mol s^-1 g^-1, concentration(ATP) 0 to 0.0001 M, Km(ATP) 1.76e-05 ± 2.4e-06 M
Homo sapiens: peptide-transporting ATPase (EC 7.4.2.5), ABCB9 (Q9NP78). Source: Selective and ATP-dependent Translocation of Peptides by the Homodimeric ATP Binding Cassette Transporter TAP-like (ABCB9) (PMID 15863492).
  - forward direction; cofactor Magnesium chloride; rate law Michaelis-Menten; recombinant; pH 7, 32 °C; concentration(Magnesium chloride) 0.005 M, Km(RRYQNSTCL) 6.8e-06 ± 2.8e-06 M, Vmax 3.017e-09 ± 1.167e-10 mol s^-1 g^-1, concentration(ATP) 0.003 M, concentration(RRYQNSTCL) 0 to 3e-05 M

Reaction: ATP + RRYQNSTCL <-> ADP + Phosphate + RRYQNSTCL (SABIO-RK)